Pathway figure: Working model for the actions of HDAC1/2 in the regulation of nephrogenesis
Paper: Histone deacetylases 1 and 2 regulate the transcriptional programs of nephron progenitors and renal vesicles. Hongbing Liu, et al. Development. 2018 May 15;145(10):dev153619. PMC6001373, F12
Candidate Homo sapiens genes, from OCR of the figure and alias matching: HDAC1, HDAC2, OSR1, WT1, SALL1, SIX2, PAX2, LHX1, HNF1A

Caption: Working model for the actions of HDAC1/2 in the regulation of nephrogenesis. HDAC1/2 perform sequential functions during NPC and epithelial differentiation. (A) In the NPCs, HDAC1/2 are recruited (possibly by Six2/Sall1) to Six2 enhancer where they serve a positive regulatory role. HDAC1/2 also interact with Osr1 in the maintenance of NPCs. (B) HDAC1/2 in the NPCs and/or nascent nephrons restrain Wnt protein activity in adjacent stroma via unknown mechanisms. (C) HDAC1/2 directly or indirectly regulate the RV transcriptional network (Pax8/Fgf8/Lhx1) upstream of the Notch/HNF1A/HNF4A pathway. The dotted line indicates that NPC-specific deletion of HDAC1/2 arrests nephrogenesis at the RV stage.
